Regulated entity: UVRAG
Type: protein
Organism: Homo sapiens
Identifier: Q9P2Y5
Protein name: UV radiation resistance-associated gene protein

Curated causal relations that act on it:
- ZRANB1 (Ubiquitin thioesterase ZRANB1) up-regulates the activity of UVRAG by deubiquitination.
  Evidence (PMID 30686098; Homo sapiens, HEK-293 cell): Here we report that UVRAG is ubiquitinated by SMURF1 at lysine residues 517 and 559, which decreases the association of UVRAG with RUBCN and promotes autophagosome maturation. However, the deubiquitinase ZRANB1 specifically cleaves SMURF1-induced K29 and K33-linked polyubiquitin chains from UVRAG, thereby increasing the binding of UVRAG to RUBCN and inhibiting autophagy flux.
- MTOR (Serine/threonine-protein kinase mTOR) up-regulates the activity of UVRAG by phosphorylation at Ser571 (KGEDLVGsLNGGHAN), Ser550 (KITSLSSsLDTSLDF).
  Evidence (PMID 26139536; Homo sapiens, U2-OS cell): MTOR phosphorylates UVRAG at serine 550 and serine 571
- TFE3 (Transcription factor E3) increases the expression of UVRAG by transcriptional regulation (indirect).
  Evidence (PMID 24448649): The most significantly up-regulated genes encode proteins that play an essential role in formation of autophagosomes (ATG16L1, ATG9B, GABARAPL1, and WIPI1), as well as their degradation (UVRAG). Analysis of the LC3II/LC3I ratio upon TFE3, TFEB, or MITF1 overexpression confirmed autophagy induction (Fig. 4, B and C). Accordingly, we observed an accumulation of autophagosomes in TFE3-expressing cells
- SMURF1 (E3 ubiquitin-protein ligase SMURF1) down-regulates the activity of UVRAG by ubiquitination at Lys559 (DTSLDFSkENKKKGE), Lys517 (ENERLQYkTPPPSYN).
  Evidence (PMID 30686098; Homo sapiens, HEK-293 cell): Here we report that UVRAG is ubiquitinated by SMURF1 at lysine residues 517 and 559, which decreases the association of UVRAG with RUBCN and promotes autophagosome maturation. However, the deubiquitinase ZRANB1 specifically cleaves SMURF1-induced K29 and K33-linked polyubiquitin chains from UVRAG, thereby increasing the binding of UVRAG to RUBCN and inhibiting autophagy flux.